Organism: Mus musculus
Source: CORUM
Purification: anti bait coimmunoprecipitation
Reference: PMID 15870106

Subunits (3):
- Sycp1 (synaptonemal complex protein 1): Synaptonemal complex protein 1
- Stag3 (STAG3 cohesin complex component): Cohesin subunit SA-3
- Ss18l1 (SS18, nBAF chromatin remodeling complex subunit like 1): Calcium-responsive transactivator

Complex: Cohesin complex, incomplete (Stag3, Scp1, Ss181)
Cohesin-complex proteins ensure that sister chomatids remain paired during meiosis.
Functions: M phase; mitotic nuclear division; chromosome segregation; DNA binding; chromosome organization; chromosome
